Vitamin B6 metabolism in Plasmodium knowlesi strain H
Subsystem of iAM_Pk459, a genome-scale metabolic model of Plasmodium knowlesi strain H. It holds 3 reactions and 2 genes.
The model file names no subsystems; reactions are grouped by the subsystem or pathway that their identifiers have in BiGG, VMH, KEGG or MetaCyc, so a group may be only a fragment of its pathway.

1. Pyridoxamine:oxygen oxidoreductase (deaminating), EC 1.4.3.5
   H2O + O2 + Pyridoxamine ⇌ Hydrogen peroxide + Ammonium + Pyridoxal  (cytosol)
   Rhea 30776, 30775; KEGG R01710; MetaNetX MNXR103367

2. Pyridoxal dehydrogenase, EC 1.2.3.8
   H2O + O2 + Pyridoxal ⇌ 4-Pyridoxate + Hydrogen peroxide  (cytosol)
   Genes: PKNH_1106700 or PKNH_1349300
   MetaNetX MNXR103360

3. Pyridoxine:NADP+ 4-oxidoreductase, EC 1.1.1.65
   H+ + NADPH + Pyridoxal ⇌ NADP+ + Pyridoxine  (cytosol)
   Rhea 16132, 16129; KEGG R01708; MetaNetX MNXR103366